CCL13
Organism: Homo sapiens
Identifier: Q99616
Protein name: C-C motif chemokine 13

Regulation collected from pathway and interaction resources:
- BCL6 (B-cell lymphoma 6 protein) induces transcription of CCL13 [CytReg; PMID 21801248]
- FOXP3 (Forkhead box protein P3) regulates transcription of CCL13 [HTRIdb; PMID 20554955]
- NFKB1 complex induces transcription of CCL13 [ExTRI, TRRUST; PMID 10049733]
- NFKB1 (Nuclear factor NF-kappa-B p105 subunit) induces transcription of CCL13 [TRRUST, DoRothEA confidence D; PMID 10049733]
- NFKB1+NFKB2 complex induces transcription of CCL13 [ExTRI, TRRUST; PMID 10049733]
- NFKB1+REL complex induces transcription of CCL13 [ExTRI, TRRUST; PMID 10049733]
- NFKB1+RELA complex induces transcription of CCL13 [ExTRI, TRRUST; PMID 10049733]
- NFKB1+RELB complex induces transcription of CCL13 [ExTRI, TRRUST; PMID 10049733]
- NFKB2 complex induces transcription of CCL13 [ExTRI, TRRUST; PMID 10049733]
- NFKB2+REL complex induces transcription of CCL13 [ExTRI, TRRUST; PMID 10049733]
- NFKB2+RELA complex induces transcription of CCL13 [ExTRI, TRRUST; PMID 10049733]
- NFKB2+RELB complex induces transcription of CCL13 [ExTRI, TRRUST; PMID 10049733]
- REL complex induces transcription of CCL13 [ExTRI, TRRUST; PMID 10049733]
- RELA complex induces transcription of CCL13 [ExTRI, TRRUST; PMID 10049733]
- RELA (Transcription factor p65) induces transcription of CCL13 [TRRUST, DoRothEA confidence D; PMID 10049733]
- RELA+RELB complex induces transcription of CCL13 [ExTRI, TRRUST; PMID 10049733]
- RELB complex induces transcription of CCL13 [ExTRI, TRRUST; PMID 10049733]
- REL+RELA complex induces transcription of CCL13 [ExTRI, TRRUST; PMID 10049733]
- REL+RELB complex induces transcription of CCL13 [ExTRI, TRRUST; PMID 10049733]
- STAT6 (Signal transducer and activator of transcription 6) induces transcription of CCL13 [CytReg; PMID 21801248]
- YY1 (Transcriptional repressor protein YY1) induces transcription of CCL13 [CytReg, ExTRI, NTNU.Curated, TRRUST, DoRothEA confidence D; PMID 12805085]
- Binding partners, no direction known: HNRNPH3 [HPRD, SPIKE; PMID 16169070]

Intercellular roles and location: extracellular, ligand, secreted